EC 3.6.3.22: nonpolar-amino-acid-transporting ATPase (BRENDA)
Reaction: ATP + H2O + nonpolar amino acid/out = ADP + phosphate + nonpolar amino acid/in
Class: Hydrolases > Acting on acid anhydrides > Acting on acid anhydrides to catalyse transmembrane movement of substances
Synonyms: AAP1, ABC-type high-affinity basic amino acid uptake transporter, acidic amino acid permease, amino acid permease 1, ATB0, ATPase, BGT, branched-chain amino acid transporter, More, neutral amino acid permease N-I, PcDIP5, vacuolar amino acid transporter